Scheme of mechanisms that might contribute to the dystrophy progression in dysferlinopathies
N-Acetylcysteine Reduces Skeletal Muscles Oxidative Stress and Improves Grip Strength in Dysferlin-Deficient Bla/J Mice. Paz García-Campos, et al. Int J Mol Sci. 2020 Jun;21(12):4293. PMC7352960, F5

Scheme of mechanisms that might contribute to the dystrophy progression in dysferlinopathies. (a) In a healthy condition, the damage in plasma membrane is rapidly repaired, and only a local increase of Ca2+ is produced. (b) In a dysferlinopathy condition, the membrane repair is impaired [], and non-selective channels, such as connexin-based hemichannels, P2X7 receptors and transient receptor potential TRPV2 channels are de novo expressed [,]. This could contribute to an altered Ca2+ homeostasis [], mitochondrial dysfunction [], ROS production [], and consequently OS, resulting in lipid peroxidation (LpOx) and protein oxidation (P Ox) []. OS further conduces to the activation of the NF-κB inflammatory signaling pathway []. On the other hand, an altered Ca2+ homeostasis might also lead to the activation of breakdown protein pathways such as calpains, ubiquitin-proteasome pathway and autophagy [], whose overactivation also results muscle atrophy []. NAC reduces OS and NF-κB inflammatory signaling pathway [].
